Organism: Arabidopsis thaliana
Source: PlantGSEA

Genes (90):
NIT3, ICDH, MYB122, AK-HSDH I, BIO2, SOT16, EMB1144, OASC, AT5G66120, APR3, CYP83B1, SULTR1;2, SHM4, SULTR4;2, APK, THY-1, ASP2, GLU2, AOP1, SHM7, AKN2, APR1, GLT1, DHS1, MTO1,
AT5G43450, TRP1, ATMS1, IMS2, SOT17, AT1G24807, BIOF, ASA1, AT1G24909, SUR1, EDA36, c-NAD-MDH2, AO1, THY-2, PAI3, UGT74B1, CBL, SIR, CYP83A1, SAM1, AT1G48860, SOT18, MS2, DFB, SERAT2;2,
TSB2, CYP79F2, PAI2, CSY2, PMDH1, BIO1, AT2G04400, BCAT4, AST56, ASB1, HMT3, AT1G25155, SDH1-1, SK2, AT2G25450, CYP79B3, EDA9, ADT5, APS3, APS1, SHM2, SULTR4;1, AT1G25083, HSK, SERAT2;1,
OASB, CYP79F1, CORI3, AT4G02610, AT2G45300, MEE32, PAI1, CYP79B2, ADT4, MOT2, TSB1, SULTR2;1, MYB51, AOP3, AT5G57890

Up-regulated genes in MYB51 (Table S4 PubmedID:18829985)

Gene list: MALITSKY_MYB51_UP
In this study, transcriptomics and metabolomics Data were integrated in order to examine the regulation of glucosinolate (GS) biosynthesis in Arabidopsis (Arabidopsis thaliana) and its interface with pathways of primary metabolism. Our genetic material for analyses were transgenic plants overexpressing members of two clades of genes (ALTERED TRYPTOPHAN REGULatION1 [atR1]-like and MYB28-like) that regulate the aliphatic and indole GS biosynthetic pathways (AGs and IGs, respectively). We show that activity of these regulators is not restricted to the metabolic space surrounding GS biosynthesis but is tightly linked to more distal metabolic networks of primary metabolism. This suggests that with similarity to the regulators we have investigated here, other factors controlling pathways of secondary metabolism might also control core pathways of central metabolism. The relatively broad view of transcripts and metabolites altered in transgenic plants overexpressing the different factors underlined novel links of GS metabolism to additional metabolic pathways, including those of jasmonic acid, folate, benzoic acid, and various phenylpropanoids. It also revealed transcriptional and metabolic hubs in the "distal" network of metabolic pathways supplying precursors to GS biosynthesis and that overexpression of the atR1-like clade genes has a much broader effect on the metabolism of indolic compounds than described previously. While the reciprocal, negative cross talk between the methionine and tryptophan pathways that generate GSs in Arabidopsis has been suggested previously, we now show that it is not restricted to AGs and IGs but includes additional metabolites, such as the phytoalexin camalexin. Combining the profiling Data of transgenic lines with gene expression correlation analysis allowed us to propose a model of how the balance in the metabolic network is maintained by the GS biosynthesis regulators. It appears that atR1/MYB34 is an important mediator between the gene activities of the two clades. While it is very similar to the atR1-like clade members in terms of downstream gene targets, its expression is highly correlated with that of the MYB28-like clade members. Finally, we used the unique transgenic plants obtained here to show that AGs are likely more potent deterrents of the whitefly Bemisia tabaci compared with IGs. The influence on insect behavior raises an important question for future investigation of the functional aspect of our initial finding, which pointed to enriched expression of the MYB28-like clade genes in the abaxial domain of the Arabidopsis leaf
Authors: Liming Lai and Xijin Ge
Collection: Literature
